Pathway figure: Role of IRS-1 in insulin and IGF-1 signaling
Paper: The cullin7 E3 ubiquitin ligase: A novel player in growth control. Antonio Sarikas, et al. Cell Cycle. ;7(20):3154-3161. PMC2637179, Figure 2
Candidate Homo sapiens genes, from OCR of the figure and alias matching: IGF1, GRB2, IRS1, CUL7, MTOR

Caption: Role of IRS-1 in insulin and IGF-1 signaling. Upon ligand binding to the receptor, IRS-1 is recruited to the receptor and phosphorylated on tyrosine residues, which serve as docking sites for adaptor proteins of the PI3K/Akt pathway or Ras-Erk MAPK pathway. Akt signaling is restrained by a negative feedback loop via mTOR and its effector serine/threonine kinase S6K. Phosphorylation of multiple serine residues on IRS-1 by mTOR/S6K may create a phosphodegron required for CUL7 E3 ligase-mediated ubiquitination and proteasomal degradation.
